Magnesium protoporphyrin IX monomethyl ester (cpd30403) in ModelSEED biochemistry

Formed in:
- S-Adenosyl-L-methionine + Mg-protoporphyrin IX <=> S-Adenosyl-homocysteine + H+ + Magnesium protoporphyrin IX monomethyl ester (rxn35403)
Consumed in:
- NADPH + O2 + H+ + Magnesium protoporphyrin IX monomethyl ester <=> H2O + NADP + 13(1)-Hydroxy-Mg-protoporphyrin IX 13-monomethyl ester (rxn35400)